Gly-Met (cpd11591) in ModelSEED biochemistry

formula C7H14N2O3S, charge 0, mass 206.0; SMILES CSCC[C@H](NC(=O)C[NH3+])C(=O)[O-]; InChIKey PFMUCCYYAAFKTH-YFKPBYRVSA-N

Synonyms: (2S)-2-[(azaniumylacetyl)amino]-4-(methylsulfanyl)butanoate; GM zwitterion; Gly-L-Met zwitterion; N-Glycyl-L-methionine; N-glycyl-L-methionine; glycyl-L-methionine; glycyl-L-methionine zwitterion; glycylmethionine zwitterion

MetaCyc CPD-13393; ChEBI 74393

Formed in:
- H2O [inside] + ATP [inside] + Gly-Met [outside] => ADP [inside] + Phosphate [inside] + H+ [inside] + Gly-Met [inside] (rxn05535, EC 3.6.3.23, 3.A.1.5.-)
- ATP + Glycine + L-Methionine <=> ADP + Phosphate + H+ + Gly-Met (rxn09907)
- H+ [outside] + Gly-Met [outside] <=> H+ [inside] + Gly-Met [inside] (rxn12552)
Consumed in:
- H2O + Gly-Met <=> Glycine + L-Methionine (rxn12635, EC 3.4.13.18)